Pathway figure: Network of differentially expressed genes prior to initiation of anti-TNF therapy based on interactions using Ingenuity Pathway Analysis
Paper: Whole Transcription Profile of Responders to Anti-TNF Drugs in Pediatric Inflammatory Bowel Disease. Sara Salvador-Martín, et al. Pharmaceutics. 2021 Jan;13(1):77. PMC7830359, F1
Candidate Homo sapiens genes, from OCR of the figure and alias matching: EPSTI1, IFITM3, HLA-C, KLRD1, OASL, HK2, MAP2, MAP2K1, GNLY

Caption: Network of differentially expressed genes prior to initiation of anti-TNF therapy based on interactions using Ingenuity Pathway Analysis. Red, genes overexpressed in non-responders vs. responders; green, genes downregulated in non-responders vs. responders.
